MNXR180317: TR_met1107_c_r

Reaction: S-(hydroxymethyl)glutathione (MNXM726277) [side 1] = S-(hydroxymethyl)glutathione (MNXM726277) [side 2]
Mass and charge balanced. Transport between compartments.

The same reaction in each source database:
- ModelSEED rxn33460 (TR_met1107_c_r): S-(Hydroxymethyl)glutathione [inside] = S-(Hydroxymethyl)glutathione [outside]
- ModelSEED rxn33461 (TR_met1107_c_x): S-(Hydroxymethyl)glutathione [inside] = S-(Hydroxymethyl)glutathione [outside]
